Caption: Schematic representation of the pinene production strategy and modifications to enhance the production in D. radiodurans. D. radiodurans carbohydrate sources including glycerol, glucose, and amino acids catabolism and pyruvate (Pyr) production in the cell. Pyr with glyceraldehyde 3-phosphate (GA3P) is converted to 1-Deoxy-D-Xylulose 5-Phosphate (DXP) by the enzyme 1-deoxy-d-xylulose-5-phosphate synthase (DXS). Following this pathway, isopentenyl diphosphate (IPP) and dimethylallyl diphosphate (DMAPP) molecules are produced. Afterward, GPP synthase produces a GPP molecule from these two molecules. Finally, pinene synthase (Ps) catalyzes synthesis of pinene by cyclizing GPP. Black arrows indicate the natural path inside the cell; purple arrows indicate overexpression in the pathway; green arrows indicate heterologous expression, and the cross sign indicates the inactivation of the gene in the cell. The abbreviations of the pathway are as follows: Ec. GPPs, E. coli GPP synthase gene; Dr1395, native GPP synthase; Dr0862, native phytoene synthase
Paper: Metabolic engineering of Deinococcus radiodurans for pinene production from glycerol. Seyed Hossein Helalat, et al. Microb Cell Fact. 2021;20:187. PMC8474958, F2
Pathway figure: Metabolic engineering of Deinococcus radiodurans for pinene production from glycerol
